MNXR179694: R_Ex16

Reaction: hn (MNXM162292) [side 1] = hn (MNXM162292) [side 2]
Mass and charge balanced. Transport between compartments.

The same reaction in each source database:
- ModelSEED rxn31154 (R_Ex16): hn [outside] = hn [inside]
- ModelSEED rxn31378 (R_hv_total): hn [inside] = hn [outside]
- ModelSEED rxn33314 (TR_met1053_c_p): hn [inside] = hn [outside]
